MNXR118432: kaempferol 3-glucoside 4"-O-coumaroyltransferase

Reaction: kaempferol 3-O-(4"-O-4-coumaroyl)-glucoside (MNXM114693) + CoA (MNXM727276) = (E)-4-coumaroyl-CoA (MNXM1363816) + kaempferol 3-O-beta-D-glucoside (MNXM1371610) + H(+) (MNXM1)
Mass and charge balanced.
Compounds:
- kaempferol 3-O-(4"-O-4-coumaroyl)-glucoside (MNXM114693; metacycM:CPD-14991), C30H26O13, charge 0, SMILES O=C(/C=C/C1=CC=C(O)C=C1)O[C@H]1[C@H](O)[C@@H](O)[C@H](OC2=C(C3=CC=C(O)C=C3)OC3=CC(O)=CC(O)=C3C2=O)O[C@@H]1CO
- CoA (MNXM727276; chebi:57287), C21H32N7O16P3S, charge -4, SMILES CC(C)(COP(=O)([O-])OP(=O)([O-])OC[C@H]1O[C@@H](N2C=NC3=C2N=CN=C3N)[C@H](O)[C@@H]1OP(=O)([O-])[O-])[C@@H](O)C(=O)NCCC(=O)NCCS
- (E)-4-coumaroyl-CoA (MNXM1363816; chebi:85008), C30H38N7O18P3S, charge -4, SMILES CC(C)(COP(=O)([O-])OP(=O)([O-])OC[C@H]1O[C@@H](N2C=NC3=C2N=CN=C3N)[C@H](O)[C@@H]1OP(=O)([O-])[O-])[C@@H](O)C(=O)NCCC(=O)NCCSC(=O)/C=C/C1=CC=C(O)C=C1
- kaempferol 3-O-beta-D-glucoside (MNXM1371610; chebi:169942), C21H19O11, charge -1, SMILES O=C1C(O[C@@H]2O[C@H](CO)[C@@H](O)[C@H](O)[C@H]2O)=C(C2=CC=C(O)C=C2)OC2=C1C(O)=CC([O-])=C2
- H(+) (MNXM1; mnx:PROTON), H, charge 1, SMILES [H+]
EC numbers: 2.3.1

The same reaction in each source database:
- MetaCyc RXN-13948 (kaempferol 3-glucoside 4"-O-coumaroyltransferase): kaempferol 3-O-beta-D-glucoside + (E)-4-coumaroyl-CoA + H+ => CPD-14991 + coenzyme A
- ModelSEED rxn44426 (kaempferol 3-glucoside 4"-O-coumaroyltransferase): 4-Coumaroyl-CoA + Kaempferol 3-O-glucoside = CoA + cpd31526
